MNXR120916: bacteriochlorophyllide d C-20 methyltransferase

Reaction: S-adenosyl-L-homocysteine + (31R)-8-ethyl-12-methylbacteriochlorophyllide c + H(+) = S-adenosyl-L-methionine + (31R)-8-ethyl-12-methylbacteriochlorophyllide d
Mass and charge balanced.
Compounds:
- S-adenosyl-L-homocysteine (MNXM1102167; chebi:57856), C14H20N6O5S, charge 0, SMILES NC1=NC=NC2=C1N=CN2[C@@H]1O[C@H](CSCC[C@H]([NH3+])C(=O)[O-])[C@@H](O)[C@H]1O
- (31R)-8-ethyl-12-methylbacteriochlorophyllide c (MNXM163622; metacycM:CPD-18858), C34H34MgN4O4, charge -2, SMILES CCC1=C(C)C2=CC3=C([C@@H](C)O)C(C)=C4C(C)=C5[C@@H](C)[C@H](CCC(=O)[O-])C6=N5~[Mg]5(N7C(=CC1=N2~5)C(C)=C1C(=O)[CH-]C6=C17)N34
- H(+) (MNXM1; mnx:PROTON), H, charge 1, SMILES [H+]
- S-adenosyl-L-methionine (MNXM1363767; chebi:59789), C15H23N6O5S, charge 1, SMILES C[S+](CC[C@H]([NH3+])C(=O)[O-])C[C@H]1O[C@@H](N2C=NC3=C2N=CN=C3N)[C@H](O)[C@@H]1O
- (31R)-8-ethyl-12-methylbacteriochlorophyllide d (MNXM163623; metacycM:CPD-18849), C33H32MgN4O4, charge -2, SMILES CCC1=C(C)C2=CC3=C([C@@H](C)O)C(C)=C4C=C5[C@@H](C)[C@H](CCC(=O)[O-])C6=N5~[Mg]5(N43)N3C(=CC1=N2~5)C(C)=C1C(=O)[CH-]C6=C13
EC numbers: 2.1.1.333 (bacteriochlorophyllide d C-20 methyltransferase)

The same reaction in each source database:
- MetaCyc RXN-17441: S-adenosyl-L-methionine + (31R)-8-ethyl-12-methylbacteriochlorophyllide d => S-adenosyl-L-homocysteine + (31R)-8-ethyl-12-methylbacteriochlorophyllide c + H+
